Reaction: Phosphatidylglycerol + L-Alanyl-tRNA = a 1,2-diacyl-sn-glycero-3-phospho-1'-(3'-O-L-alanyl)-sn-glycerol + a tRNAAla
Not balanced or not checked.
Compounds:
- Phosphatidylglycerol (MNXM1107660; keggC:C00344), C8H13O10P*2, charge 0, SMILES [*]C(=O)OC[C@H](COP(=O)(O)OC[C@@H](O)CO)OC([*])=O
- L-Alanyl-tRNA (MNXM741304; keggC:C00886), C18H30NO17P2*3, charge 0, SMILES [*][C@@H]1O[C@H](COP(=O)(O)O[C@H]2[C@@H](O)[C@H]([*])O[C@@H]2COP(=O)(O)O[C@H]2[C@@H](O)[C@H]([*])O[C@@H]2CO)[C@@H](OC(=O)[C@H](C)N)[C@H]1O
- a 1,2-diacyl-sn-glycero-3-phospho-1'-(3'-O-L-alanyl)-sn-glycerol (MNXM730780; chebi:75793), C11H18NO11P*2, charge 0, SMILES [*]C(=O)OC[C@H](COP(=O)([O-])OC[C@@H](O)COC(=O)[C@H](C)[NH3+])OC([*])=O
- a tRNAAla (MNXM89576; metacycM:ALA-tRNAs), C28H34N11O21P3*, charge -3, SMILES [*]OP(=O)([O-])OC[C@H]1O[C@@H](N2C=CC(N)=NC2=O)[C@H](O)[C@@H]1OP(=O)([O-])OC[C@H]1O[C@@H](N2C=CC(N)=NC2=O)[C@H](O)[C@@H]1OP(=O)([O-])OC[C@H]1O[C@@H](N2C=NC3=C(N)N=CN=C32)[C@H](O)[C@@H]1O

The same reaction in each source database:
- KEGG: L-Alanyl-tRNA + Phosphatidylglycerol <=> tRNA(Ala) + 3-O-L-Alanyl-1-O-phosphatidylglycerol

Names: L-alanyl-tRNA(Ala):phosphatidylglycerol alanyltransferase; alanylphosphatidylglycerol synthase
EC numbers: 2.3.2.11 (alanylphosphatidylglycerol synthase)
Source identifiers: KEGG R03039
MetaNetX MNXR107904
